EC 5.2.1.12: zeta-carotene isomerase (BRENDA)
Reaction: 9,15,9'-tricis-zeta-carotene = 9,9'-dicis-zeta-carotene
Class: Isomerases > cis-trans-Isomerases > cis-trans Isomerases (only sub-subclass identified to date)
Synonyms: 15-cis-zeta-carotene isomerase, At1g10830, Z-ISO
BRENDA pathways: carotenoid biosynthesis
MetaCyc pathways: trans-lycopene biosynthesis II (oxygenic phototrophs and green sulfur bacteria)

Li, F.; Murillo, C.; Wurtzel, E.T. Maize Y9 encodes a product essential for 15-cis-zeta-carotene isomerization (2007), Plant Physiol., 144, 1181-1189.
Organisms: Zea mays
Natural substrates and products: 9,15,9'-tricis-zeta-carotene -> 9,9'-dicis-zeta-carotene
Function: malfunction (in absence of light, the 9,15,9'-tri-cis-zeta-carotene isomer accumulates in etiolated leaves and roots of maize plants carrying the recessive y9 allele in comparison to normal carotenoid composition in light-exposed y9 leaves)
Names used: Z-ISO

Chen, Y.; Li, F.; Wurtzel, E.T. Isolation and characterization of the Z-ISO gene encoding a missing component of carotenoid biosynthesis in plants (2010), Plant Physiol., 153, 66-79.
Organisms: Arabidopsis thaliana, Zea mays
Protein: B4FHU1 [Zea mays]
Natural substrates and products: 9,15,9'-tricis-zeta-carotene -> 9,9'-dicis-zeta-carotene (involved in carotenoid biosynthesis) [Arabidopsis thaliana, Zea mays]
Substrates and products: 9,15,9'-tricis-zeta-carotene -> 9,9'-dicis-zeta-carotene [Arabidopsis thaliana, Zea mays]
Function: physiological function (involved in carotenoid biosynthesis) [Arabidopsis thaliana, Zea mays]
Source tissue: leaf [Arabidopsis thaliana, Zea mays]
Cloning: expression in Escherichia coli [Arabidopsis thaliana, Zea mays]
Names used: 15-cis-zeta-carotene isomerase [Arabidopsis thaliana, Zea mays]; At1g10830 [Arabidopsis thaliana]; Z-ISO [Arabidopsis thaliana, Zea mays]

Beltran, J.; Kloss, B.; Hosler, J.P.; Geng, J.; Liu, A.; Modi, A.; Dawson, J.H.; Sono, M.; Shumskaya, M.; Ampomah-Dwamena, C.; Love, J.D.; Wurtzel, E.T. Control of carotenoid biosynthesis through a heme-based cis-trans isomerase (2015), Nat. Chem. Biol., 11, 598-605 .
Organisms: Zea mays
Protein: B4FHU1
Substrates and products: 9,15,9'-tricis-zeta-carotene -> 9,9'-dicis-zeta-carotene
Cofactors: heme (isomerization depends upon a ferrous heme b cofactor that undergoes redox-regulated ligand-switching between the heme iron and alternate Z-ISO amino acid residues. Presence of a high-spin ferric heme and multiple low-spin hemes with broad EPR signals)
Metals and ions: Iron
Activators (+): Dithionite (catalytic activity of the as-purified enzyme requires pretreatment with dithionite to a final concentration of 10 mM to create reducing conditions)
Localisation: chloroplast; membrane (integral membrane protein)
Crystal structure: homology modeling of structure
Purification: the as-purified enzyme (considered to be oxidized), as well as heat denatured Z-ISO, are not functional. Catalytic activity requires pretreatment with dithionite to a final concentration of 10 mM to create reducing conditions
Names used: Z-ISO

Liu, L.; Ren, M.; Peng, P.; Chun, Y.; Li, L.; Zhao, J.; Fang, J.; Peng, L.; Yan, J.; Chu, J.; Wang, Y.; Yuan, S.; Li, X. MIT1, encoding a 15-cis-zeta-carotene isomerase, regulates tiller number and stature in rice (2021), J. Genet. Genomics, 48, 88-91.
Organisms: Oryza sativa Japonica Group
Protein: Os12g0405200 (Q2QT64)
Natural substrates and products: 9,15,9'-tricis-zeta-carotene <=> 9,9'-dicis-zeta-carotene
Function: malfunction (rice mit1 mutant produces moderately increased tiller number with mildly reduced stature. Dark-grown mit1 plants accumulate higher levels of 9,15,9'-tri-cis-zeta-carotene, the substrate of ZISO, due to its inability to convert into 9,9'-di-cis-zeta-carotene. Even in tissues of the light-grown mit1 mutant, the contents of several carotenoids are also reduced. MIT1 deficiency leads to reduced carotenoid biosynthesis. Levels of epi-5DS, a native strigolactone (SL) in rice, are significantly lower in root exudates of mit1 seedlings than in the wild-type. The enhanced tiller bud outgrowth and mesocotyl elongation of mit1 are inhibited by application of the synthetic SL analogue GR24. SL-deficient rice mutants also exhibit accelerated mesocotyl elongation in dark-grown seedlings); physiological function (15-cis-zeta-carotene isomerase (Z-ISO) is a key enzyme located in chloroplast membranes, where it independently catalyzes isomerization from 9,15,9'-tri-cis-zeta-carotene to 9,9'-di-cis-zeta-carotene. Its function can also be partially compensated by light. Map-based cloning reveals that gene MIT1 encodes Z-ISO in the carotenoid biosynthesis pathway)
Localisation: chloroplast membrane
Source tissue: bud; Z-ISO is expressed in most tissues; seedling
Variants: based on the single-nucleotide polymorphism G2674A in the coding sequence and a 46-bp InDel in 3'-UTR, three haplotypes of the MIT1 gene are constructed. Accessions of Hap2 has significantly more tillers and lower MIT1 expression than the other two haplotypes. The increased tiller phenotype is caused by the strigolactone (SL) deficiency. MIT1 controls tiller number through the SL pathway MIT1 is located upstream of the SL biosynthesis and signaling
Cloning: gene MIT1, Map-based cloning reveals that MIT1 encodes Z-ISO
Names used: 15-cis-zeta-carotene isomerase; MIT1; Z-ISO

Liu, X.; Hu, Q.; Yan, J.; Sun, K.; Liang, Y.; Jia, M.; Meng, X.; Fang, S.; Wang, Y.; Jing, Y.; Liu, G.; Wu, D.; Chu, C.; Smith, S.M.; Chu, J.; Wang, Y.; Li, J.; Wang, B. Zeta-Carotene isomerase suppresses tillering in rice through the coordinated biosynthesis of strigolactone and abscisic acid (2020), Mol. Plant, 13, 1784-1801.
Organisms: Oryza sativa Indica Group, Oryza sativa Japonica Group
Protein: OsI_38064 (B8BP90) [Oryza sativa Indica Group]; Os12g0405200 (Q2QT64) [Oryza sativa Japonica Group]
Natural substrates and products: 9,15,9'-tricis-zeta-carotene <=> 9,9'-dicis-zeta-carotene [Oryza sativa Japonica Group, Oryza sativa Indica Group]
Function: malfunction (endogenous strigolactone (SL) and abscisic acid (ABA) levels are both reduced in the high-tillering mutant tillering20 (t20), the mutant can be restored to the wild-type by treatment with the strigolactone (SL) analogue rac-GR24. Abscisic acid (ABA) treatment significantly represses strigolactone (SL) biosynthesis, and the ABA biosynthetic mutants displays elevated SL biosynthesis. ABA treatment reduces the number of basal tillers in both t20 and wild-type plants. While ABA-deficient mutants aba1 and aba2 had the same number of basal tillers as wild type, they had more unproductive upper tillers at maturity) [Oryza sativa Japonica Group, Oryza sativa Indica Group]; physiological function (gene T20 encodes zeta-carotene isomerase (Z-ISO), which catalyzes a key step in carotenoid biosynthesis. Z-ISO (T20) catalyzes the isomerization of 9,15,9'-tri-cis-zeta-carotene to 9,9'-di-cis-zeta-carotene, which is converted to all-trans beta-carotene through several subsequent steps. Zeta-Carotene isomerase suppresses tillering in rice through the coordinated biosynthesis of strigolactone and abscisic acid. The chloroplast zeta-carotene isomerase (Z-ISO) is involved in the biosynthesis of carotenoids and their metabolites, strigolactone (SL) and abscisic acid (ABA)) [Oryza sativa Japonica Group]; physiological function (gene T20 encodes zeta-carotene isomerase (Z-ISO), which catalyzes a key step in carotenoid biosynthesis. Z-ISO (T20) catalyzes the isomerization of 9,15,9'-tri-cis-z-carotene to 9,9'-di-cis-zeta-carotene, which is converted to all-trans beta-carotene through several subsequent steps. Zeta-Carotene isomerase suppresses tillering in rice through the coordinated biosynthesis of strigolactone and abscisic acid. The chloroplast zeta-carotene isomerase (Z-ISO) is involved in the biosynthesis of carotenoids and their metabolites, strigolactone (SL) and abscisic acid (ABA)) [Oryza sativa Indica Group]
Expression: up-regulated (rac-GR24 stimulates T20 expression and enhances all-trans beta-carotene biosynthesis. rac-GR24 also stimulates expression of Oryza sativa 9-cis-epoxycarotenoid dioxygenase 1 (OsNCED1) through induction of Oryza sativa homeobox12 (OsHOX12), promoting abscisic acid (ABA) biosynthesis in shoot base. But except for Z-ISO (T20), rac-GR24 has little effect on expression levels of carotenoid biosynthesis genes, including those encoding carotenoid isomerase (CRTISO), phytoene synthase1, 2, and 3 (PSY1, PSY2, and PSY3), phytoene desaturase (PDS), zeta-carotene desaturase (ZDS), and lycopene-beta-cyclase (LCYB). Stringolactones (SLs) also induce expression of Z-ISO(T20)) [Oryza sativa Japonica Group]; up-regulated (rac-GR24 stimulates T20 expression and enhances all-trans beta-carotene biosynthesis. rac-GR24 also stimulates expression of Oryza sativa 9-cis-epoxycarotenoid dioxygenase 1 (OsNCED1) through induction of Oryza sativa homeobox12 (OsHOX12), promoting abscisic acid (ABA) biosynthesis in shoot base. But except for Z-ISO (T20), rac-GR24 has little effect on expression levels of carotenoid biosynthesis genes, including those encoding carotenoid isomerase (CRTISO), phytoene synthase1, 2, and 3 (PSY1, PSY2, and PSY3), phytoene desaturase (PDS), zeta-carotene desaturase (ZDS), and lycopene-beta-cyclase (LCYB). Stringolactones (SLs) also induce expression of Z-ISO (T20)) [Oryza sativa Indica Group]
Localisation: chloroplast [Oryza sativa Japonica Group, Oryza sativa Indica Group]
Source tissue: seedling [Oryza sativa Japonica Group, Oryza sativa Indica Group]
Variants: identification of a high-tillering mutant tillering20 (t20), which can be restored to the wild-type by treatment with the strigolactone (SL) analogue rac-GR24. T20 encodes a chloroplast z-carotene isomerase (Z-ISO), which is involved in the biosynthesis of carotenoids and their metabolites, SL and abscisic acid (ABA). The t20 mutant has reduced SL and ABA, phenotype, overview [Oryza sativa Japonica Group]; identification of a high-tillering mutant tillering20 (t20), which can be restored to the wild-type by treatment with the strigolactone (SL) analogue rac-GR24. T20 encodes a chloroplast zeta-carotene isomerase (Z-ISO), which is involved in the biosynthesis of carotenoids and their metabolites, SL and abscisic acid (ABA). The t20 mutant has reduced SL and ABA, phenotype, overview [Oryza sativa Indica Group]
Cloning: gene T20, quantitative real-time PCR enzyme expression analysis [Oryza sativa Indica Group, Oryza sativa Japonica Group]
Names used: T20 [Oryza sativa Japonica Group, Oryza sativa Indica Group]; Z-ISO [Oryza sativa Japonica Group, Oryza sativa Indica Group]; zeta-carotene isomerase [Oryza sativa Japonica Group, Oryza sativa Indica Group]